Regulated entity: TP53 (part 2 of 2)
Type: protein
Organism: Homo sapiens
Identifier: P04637
Protein name: Cellular tumor antigen p53

Curated causal relations that act on it:
NEK10 (Serine/threonine-protein kinase Nek10) up-regulates the activity of TP53 by phosphorylation at Tyr327 (KKPLDGEyFTLQIRG).
  Evidence (PMID 32561851; Homo sapiens): Here, we describe a function for NEK10 in the regulation of p53 transcriptional activity through tyrosine phosphorylation. NEK10 loss increases cellular proliferation by modulating the p53-dependent transcriptional output. NEK10 directly phosphorylates p53 on Y327, revealing NEK10's unexpected substrate specificity. A p53 mutant at this site (Y327F) acts as a hypomorph, causing an attenuated p53-mediated transcriptional response.

NUAK1 (NUAK family SNF1-like kinase 1) up-regulates TP53 by phosphorylation at Ser15 (PSVEPPLsQETFSDL), Ser392 (FKTEGPDsD).
  Evidence (PMID 21317932; Homo sapiens): Here we showed that in the presence of wild-type lkb1, nuak1 directly interacts with and phosphorylates p53 in vitro and in vivo.

PINK1 (Serine/threonine-protein kinase PINK1, mitochondrial) up-regulates the activity of TP53 by phosphorylation at Ser392 (FKTEGPDsD).
  Evidence (PMID 29033320; Homo sapiens): Our studies thus indicated that mitophagy positively regulated hepatic CSCs by suppressing p53, which otherwise would be activated by PINK1 to suppress the expression of NANOG and hepatic CSCs. These results indicated that the phosphorylation of p53 at S392 by PINK1 likely took place on mitochondria.

PLK2 (Serine/threonine-protein kinase PLK2) up-regulates the activity of TP53 by phosphorylation.
  Evidence (PMID 29448085; Homo sapiens): Other investigators have demonstrated that Plk2 phosphorylates mutant p53 in a positive feedback loop.

PLK3 (Serine/threonine-protein kinase PLK3) up-regulates the activity of TP53 by phosphorylation at Ser20 (PLSQETFsDLWKLLP).
  Evidence (PMID 11447225; Homo sapiens, fibroblast): Upon exposure of cells to hydrogen peroxide (h(2)o(2)) phosphorylation of p53 was rapidly induced in human fibroblast gm00637, and this phosphorylation occurred on serine 9, serine 15, serine 20, but not on serine 392. In addition, h(2)o(2)-induced phosphorylation of p53 was followed by induction of p21, suggesting functional activation of p53. Ectopic expression of a plk3 dominant negative mutant, plk3(k52r), in gm00637 cells suppressed h(2)o(2)-induced serine 20 phosphorylation. Taken together, our studies strongly suggest that the oxidative stress-induced activation of p53 is at least in part mediated by plk3.

PRKAA1 (5'-AMP-activated protein kinase catalytic subunit alpha-1) up-regulates TP53 by phosphorylation at Ser15 (PSVEPPLsQETFSDL); acting in AMPK.
  Evidence (PMID 15866171; Homo sapiens): Ampk activation induces phosphorylation of p53 on serine 15, and this phosphorylation is required to initiate ampk-dependent cell-cycle arrest

PRKCA (Protein kinase C alpha type) up-regulates the activity of TP53 by phosphorylation at Ser371 (AHSSHLKsKKGQSTS).
  Evidence (PMID 9571186; in vitro): Here, we demonstrate that cotransfection of p53 with either PKC alpha or PKC zeta increases p53's transcriptional activity. Mutagenesis of p53 indicates that serine 371 is the major site for phosphorylation by PKC alpha in vitro.

PRKCD (Protein kinase C delta type) up-regulates TP53 by phosphorylation at Ser46 (AMDDLMLsPDDIEQW).
  Evidence (PMID 16377624; Homo sapiens): Here, we show that the pro-apoptotic kinase, protein kinase c delta (pkcdelta), is involved in phosphorylation of p53 on ser(46). pkcdelta potentiates p53-dependent apoptosis by ser(46) phosphorylation in response to genotoxic stress.

PRKDC (DNA-dependent protein kinase catalytic subunit) up-regulates TP53 by phosphorylation at Ser15 (PSVEPPLsQETFSDL).
  Evidence (PMID 9363941; Homo sapiens): We demonstrate that phosphorylation of p53 at serines 15 and 37 impairs the ability of mdm2 to inhibit p53-dependent transactivation. We present evidence that these effects are most likely due to a conformational change induced upon phosphorylation of p53. Our studies provide a plausible mechanism by which the induction of p53 can be modulated by dna-pk (or other protein kinases with similar specificity) in response to dna damage.

ROCK1 (Rho-associated protein kinase 1) up-regulates the quantity of TP53 by phosphorylation at Ser15 (PSVEPPLsQETFSDL).
  Evidence (PMID 33297931; Homo sapiens): Besides, ROCK1 phosphorylated p53 at ser15 to up-regulate its protein level.

RPS6KA3 (Ribosomal protein S6 kinase alpha-3) up-regulates the activity of TP53 by phosphorylation at Ser15 (PSVEPPLsQETFSDL).
  Evidence (PMID 15867353; Homo sapiens): Here we show that ribosomal S6 kinase 2 (RSK2) activates and phosphorylates p53 (Ser15) in vitro and in vivo and colocalizes with p53 in the nucleus.

SLK (STE20-like serine/threonine-protein kinase) up-regulates the activity of TP53 by phosphorylation.
  Evidence (PMID 19640899; Homo sapiens): The Ste20 like kinase SLK promotes p53 transactivation and apoptosis. Thus SLK induces p53 phosphorylation and transactivation, which enhances apoptosis after in vitro ischemia-reperfusion injury.

SMG1 (Serine/threonine-protein kinase SMG1) up-regulates TP53 by phosphorylation at Ser15 (PSVEPPLsQETFSDL).
  Evidence (PMID 15175154; Homo sapiens): Hsmg-1 is a stress-activated kinase that phosphorylates p53 and hupf1 in vitrothe observation that hsmg-1 exhibits p53 (ser-15) kinase activity in vitro suggested that this pikk might be involved in genotoxic stress-induced p53 phosphorylation and stabilization in intact cells.

STK11 (Serine/threonine-protein kinase STK11) up-regulates TP53 by phosphorylation at Ser392 (FKTEGPDsD), Ser15 (PSVEPPLsQETFSDL).
  Evidence (PMID 17108107; Homo sapiens): We show that lkb1 physically associates with p53 in the nucleus and directly or indirectly phosphorylates p53 ser15 (previously shown to be phosphorylated by amp-dependent kinase) and p53 ser392

STK17A (Serine/threonine-protein kinase 17A) up-regulates TP53 by phosphorylation at Ser20 (PLSQETFsDLWKLLP).
  Evidence (PMID 17339337; Homo sapiens, B-lymphocyte): Genetic and biochemical studies have shown that ser20 phosphorylation in the transactivation domain of p53 mediates p300-catalyzed dna-dependent p53 acetylation and b-cell tumor suppression. a cell-free ser20 phosphorylation site assay was used to identify a broad range of calcium calmodulin kinase superfamily members, including chk2, chk1, dapk-1, dapk-3, drak-1, and ampk, as ser20 kinases.

TP53RK (EKC/KEOPS complex subunit TP53RK) up-regulates TP53 by phosphorylation at Ser15 (PSVEPPLsQETFSDL).
  Evidence (PMID 17712528; Homo sapiens): The intrinsic transcriptional activity of p53 was up-regulated by a transient transfection of prpk to cos-7 cells. Prpk was shown to bind to p53 and to phosphorylate p53 at ser-15.

TTK (Dual specificity protein kinase TTK) up-regulates TP53 by phosphorylation at Thr18 (EPPLSQEtFSDLWKL).
  Evidence (PMID 19332559; Homo sapiens): Ttk/hmps1 mediates the p53-dependent postmitotic checkpoint by phosphorylating p53 at thr18. phosphorylation at thr18 enhances p53-dependent activation of not only p21 but also lats2, two mediators of the postmitotic checkpoint.

VRK1 (Serine/threonine-protein kinase VRK1) up-regulates TP53 by phosphorylation at Thr18 (EPPLSQEtFSDLWKL).
  Evidence (PMID 10951572; Homo sapiens, HeLa cell): Vrk1 phosphorylates murine p53 in threonine 18. This threonine is within the p53 hydrophobic loop (residues 13-23) required for the interaction of p53 with the cleft of its inhibitor mdm-2.

VRK2 (Serine/threonine-protein kinase VRK2) up-regulates the activity of TP53 by phosphorylation at Thr18 (EPPLSQEtFSDLWKL).
  Evidence (PMID 16704422; Homo sapiens): Endogenous p53 is also phosphorylated in Thr18 by VRK2B, promoting its stabilization and transcriptional activation in A549 cells. Only overexpression of the nuclear VRK2B isoform induces p53 stabilization by post-translational modification, largely due to Thr18 phosphorylation.

p38 (protein family: MAPK13, MAPK12, MAPK11, MAPK14) up-regulates TP53 by phosphorylation.
  Evidence (PMID 17254968; Homo sapiens, skin cancer cell; inferred from 70% family members): We show that prak activates p53 by direct phosphorylation.

C10orf90 ((E2-independent) E3 ubiquitin-conjugating enzyme FATS) stabilizes TP53 by polyubiquitination.
  Evidence (PMID 24240685; Homo sapiens, U2-OS cell): The E3 activity of FATS is required for promoting p53 stability and activation in response to DNA damage.FATS is an E2-independent ubiquitin ligase that stabilizes p53 and promotes its activation in response to DNA damage. Here, we show that FATS acts as a p53 activator by inhibiting Mdm2 binding to p53 and stimulating non-proteolytic polyubiquitination of p53.

PARP1 (Poly [ADP-ribose] polymerase 1) up-regulates the activity of TP53 by relocalization.
  Evidence (PMID 17891139; Homo sapiens): We identify the major poly(ADP-ribosyl)ated sites of p53 by PARP-1 and find that PARP-1-mediated poly(ADP-ribosyl)ation blocks the interaction between p53 and the nuclear export receptor Crm1, resulting in nuclear accumulation of p53. These findings molecularly link PARP-1 and p53 in the DNA-damage response, providing the mechanism for how p53 accumulates in the nucleus in response to DNA damage. PARP-1 is super-activated by binding to damaged DNA, and poly(ADP-ribosyl)ates p53. Poly(ADP-ribosyl)ation probably induces a structural change that mask the NES, and thus Crm1 can no longer target p53 to the nuclear export machinery, resulting in accumulation of p53 in the nucleus.

BCLAF1 (Bcl-2-associated transcription factor 1) increases the expression of TP53 by transcriptional regulation (indirect).
  Evidence (PMID 17938203; Homo sapiens): These results demonstrate that Btf positively regulates TP53 expression through CPE-TP53.

EIF5A (Eukaryotic translation initiation factor 5A-1) increases the expression of TP53 by transcriptional regulation.
  Evidence (PMID 15371445; Chlorocebus aethiops): eIF5A regulated p53 protein expression. Further analysis by reverse transcription PCR showed eIF5A-activated p53 transcription. The effect of eIF5A on p53 transcriptional activity was further demonstrated by the increasing expressions of p21 and Bax, well known target genes of p53.

ING1 (Inhibitor of growth protein 1) increases the expression of TP53 by transcriptional regulation (indirect).
  Evidence (PMID 15662138; Homo sapiens, U2-OS cell): Ectopic expression of p33ING1b could obviously upregulate p53, p21WAF1 and bax protein levels and activate caspase-3 in taxol-treated U2OS cells. Taken together, our data demonstrate that p33ING1b enhances taxol-induced apoptosis through p53-dependent pathway in human osteosarcoma cells.

MDGA2 (MAM domain-containing glycosylphosphatidylinositol anchor protein 2) increases the expression of TP53 by transcriptional regulation (indirect).
  Evidence (PMID 26206665; Homo sapiens): Enhanced protein expression of p53 and p21 by MDGA2 was confirmed in MDGA2 overexpressed cells and xenograft tumours.

SPRY4 (Protein sprouty homolog 4) increases the expression of TP53 by transcriptional regulation (indirect).
  Evidence (PMID 20501643; Homo sapiens, non-small cell lung cancer cell): When Spry4 was stably transfected into H157 and H2122 NSCLC cell lines, decreased migration and invasion were observed. Matrix metalloproteinase-9 activity was decreased, and the expression of matrix metalloproteinase inhibitors TIMP1 and CD82 were increased. Stable expression of Spry4 led to reduced cell growth and reduced anchorage-independent growth in NSCLC cell lines, along with upregulation of tumor suppressors p53 and p21.

YY2 (Transcription factor YY2) increases the expression of TP53 by transcriptional regulation.
  Evidence (PMID 15087442; Homo sapiens, HeLa cell): YY2 activated the p53 promoter. However, in contrast to YY1, which represses the activity of c-Fos, YY2 increased the activity of the c-Fos promoter.

E4F1 (Transcription factor E4F1) up-regulates the activity of TP53 by ubiquitination at Lys321 (SSPQPKKkPLDGEYF), Lys319 (TSSSPQPkKKPLDGE).
  Evidence (PMID 17110336; Homo sapiens, U2-OS cell): E4F1 Has an Intrinsic Ubiquitin E3 Ligase Activity that Drives K48-type Ubiquitylation of p53. These data demonstrate that E4F1 stimulates the ubiquitylation of p53 on the lysine cluster K319–K321, i.e., at sites distinct from those targeted by Hdm2. p53 forms Ubiquitylated by E4F1 Are Localized on Chromatin. In striking contrast with Ub-p53 forms stimulated by Hdm2, which are mainly cytosoluble and targeted to the proteasome, we found that E4F1-stimulated Ub-p53 forms are tightly associated with chromatin, suggesting that they could be involved in transcription.

RFWD3 (E3 ubiquitin-protein ligase RFWD3) stabilizes TP53 by ubiquitination.
  Evidence (PMID 20173098; Homo sapiens, NCI-H1299 cell): RFWD3 is a positive regulator of p53 abundance and regulates the G1 checkpoint in response to IR. We found that an E3 ubiquitin ligase RFWD3 (RNF201/FLJ10520) forms a complex with Mdm2 and p53 to synergistically ubiquitinate p53 and is required to stabilize p53 in the late response to DNA damage.

TRAF6 (TNF receptor-associated factor 6) up-regulates the activity of TP53 by ubiquitination at Lys24 (ETFSDLWkLLPENNV).
  Evidence (PMID 27818144; Homo sapiens): Here, we show that TRAF6 E3 ligase is a crucial factor to restrict mitochondrial translocation of p53 and spontaneous apoptosis by promoting K63-linked ubiquitination of p53 at K24 in cytosol, and such ubiquitination limits the interaction between p53 and MCL-1/BAK. We mutated every conserved lysine (K) residue on p53 and found that TRAF6 preferentially ubiquitinates p53 at K24 in the in vivo ubiquitination assay (XREF_FIG, XREF_SUPPLEMENTARY, XREF_SUPPLEMENTARY and XREF_SUPPLEMENTARY).

WWP1 (NEDD4-like E3 ubiquitin-protein ligase WWP1) up-regulates the activity of TP53 by ubiquitination.
  Evidence (PMID 16924229; Homo sapiens): Unlike other E3 ligases, WWP1 increases p53 stability; inhibition of WWP1 expression or expression of a ligase-mutant form results in decreased p53 expression. WWP1 associates with p53 and induces p53 ubiquitylation.

PLK1 (Serine/threonine-protein kinase PLK1) down-regulates TP53 (indirect).
  Evidence (PMID 19473992; Homo sapiens): Plk1-mediated phosphorylation of topors regulates p53 stability. Herein, we have identified topoisomerase i-binding protein (topors), a p53-binding protein, as a plk1 target. We show that plk1 phosphorylates topors on ser(718) in vivo. Significantly, expression of a plk1-unphosphorylatable topors mutant (s718a) leads to a dramatic accumulation of p53 through inhibition of p53 degradation. Topors is an ubiquitin and small ubiquitin-like modifier ubiquitin-protein isopeptide ligase (sumo e3) ligase. Plk1-mediated phosphorylation of topors inhibits topors-mediated sumoylation of p53, whereas p53 ubiquitination is enhanced, leading to p53 degradation.

RPS6KA4 (Ribosomal protein S6 kinase alpha-4) down-regulates TP53 (indirect).
  Evidence (PMID 19797274; Homo sapiens): Mitogen- and stress-activated kinase 2 (msk2) inhibits the transcription factor p53, and we investigate here the mechanisms underlying this inhibition. In the absence of stress stimuli, msk2 selectively suppressed the expression of a subset of p53 target genes.Msk2 can also control the the transcriptional activity of p53 in a kinase-indipendent mannermsk2 can also control the the transcriptional activity of p53 in a kinase-indipendent manner

ARMC10 (Armadillo repeat-containing protein 10) down-regulates the activity of TP53 by binding.
  Evidence (PMID 17904127; Homo sapiens, SAOS-2 cell, BEL-7404 cell): Co-immunoprecipitation and GST pull-down assays have demonstrated that SVH-B directly interacts with p53. In both BEL-7404 cells and p53-null Saos-2 cells transfected with a temperature-sensitive mutant of p53, V143A, ectopically expressed SVH-B suppresses the transcriptional activity of p53, and suppression of SVH by RNA interference increases the transcriptional activity of p53. Our results suggested the function of SVH-B in accelerating growth and inhibition of apoptosis is related to its inhibitory binding to p53.

CBFbeta-MYH11 (fusion protein) down-regulates the activity of TP53 by binding.
  Evidence (PMID 26387755; Mus musculus, 32D cell): Here, we show that p53 activity is inhibited in inv(16)+ AML LSCs via interactions with the CBFβ-SMMHC (CM) fusion protein and histone deacetylase 8 (HDAC8).Altogether, these results indicate that CM fusion protein binds to p53 and impairs acetylation and activation of p53.

SIN3B (Paired amphipathic helix protein Sin3b) down-regulates the activity of TP53 by binding.
  Evidence (PMID 26181367; Homo sapiens, HCT-116 cell): The present study shows that under bleomycin-induced stress, expression of Sin3B gets up-regulated and it gets recruited by p53 at its target promoters. Knockdown of Sin3B leads to impaired negative regulation of p53 target genes and thus exemplifies Sin3B as a critical player in down-regulation of p53 subset target genes.

4-(2,6-dichlorobenzamido)-N-(piperidin-4-yl)-pyrazole-3-carboxamide (chemical) down-regulates TP53 by chemical inhibition.
  Evidence (Other; Homo sapiens; Selleck)

seliciclib (chemical) down-regulates TP53 by chemical inhibition.
  Evidence (Other; Homo sapiens; Selleck)

HDAC8 (Histone deacetylase 8) down-regulates the activity of TP53 by deacetylation.
  Evidence (PMID 26387755; Mus musculus, 32D cell): HDAC8 mediates CM-induced deacetylation of p53.Collectively, these results indicate that although binding to p53 and HDAC8 occurs through distinct regions of the CM protein, simultaneous interaction with HDAC8 and p53 is required for aberrant deacetylation and inactivation of p53.

SIRT1 (NAD-dependent protein deacetylase sirtuin-1) destabilizes TP53 by deacetylation.
  Evidence (PMID 25280219; Homo sapiens): SIRT1 overexpression was associated with down-modulation of p53 activity in FLT3-ITD AML CD34+ cells. SIRT1 can negatively regulate p53 by deacetylating several lysine sites

SIRT1 (NAD-dependent protein deacetylase sirtuin-1) down-regulates TP53 by deacetylation at Lys382 (QSTSRHKkLMFKTEG).
  Evidence (PMID 19047049; Homo sapiens, breast cancer cell): Sirt1 has been shown to regulate cell fate in part by deacetylating the p53 protein at lysine 382 and inhibiting p53-mediated transcriptional activation and apoptosis.

SIRT7 (NAD-dependent protein deacetylase sirtuin-7) down-regulates TP53 by deacetylation.
  Evidence (PMID 18239138; Homo sapiens): We found that sirt7 interacts with p53 and efficiently deacetylates p53 in vitro, which corresponds to hyperacetylation of p53 in vivo.

CDC14A (Dual specificity protein phosphatase CDC14A) down-regulates the activity of TP53 by dephosphorylation at Ser315 (LPNNTSSsPQPKKKP).
  Evidence (PMID 10644693; Homo sapiens): The human Cdc14 phosphatases interact with and dephosphorylate the tumor suppressor protein p53 . Furthermore, the hCdc14 phosphatases were found to dephosphorylate p53 specifically at the p34Cdc2/clb phosphorylation site (p53-phosphor-Ser315) Earlier studies showed that Ser315 phosphorylation increases the sequence-specific DNA binding capacity of p53, suggesting that Ser315 phosphorylation is an activating modification

CDC14B (Dual specificity protein phosphatase CDC14B) down-regulates the activity of TP53 by dephosphorylation at Ser315 (LPNNTSSsPQPKKKP).
  Evidence (PMID 10644693; Homo sapiens): The human Cdc14 phosphatases interact with and dephosphorylate the tumor suppressor protein p53 . Furthermore, the hCdc14 phosphatases were found to dephosphorylate p53 specifically at the p34Cdc2/clb phosphorylation site (p53-phosphor-Ser315) Earlier studies showed that Ser315 phosphorylation increases the sequence-specific DNA binding capacity of p53, suggesting that Ser315 phosphorylation is an activating modification

DUSP26 (Dual specificity protein phosphatase 26) down-regulates TP53 by dephosphorylation at Ser37 (NVLSPLPsQAMDDLM), Ser20 (PLSQETFsDLWKLLP).
  Evidence (PMID 20562916; Homo sapiens): We found that dusp26 promotes the resistance of human neuroblastoma to doxorubicin-induced apoptosis by acting as a p53 phosphatase to downregulate p53 tumor suppressor function in neuroblastoma cells. / we found that dusp26 binds to p53 and dephosphorylates p53 at ser20 and ser37.

DUSP26 (Dual specificity protein phosphatase 26) down-regulates the activity of TP53 by dephosphorylation at Ser37 (NVLSPLPsQAMDDLM), Ser20 (PLSQETFsDLWKLLP).
  Evidence (PMID 20562916; Homo sapiens): Dual-specificity phosphatase 26 is a novel p53 phosphatase and inhibits p53 tumor suppressor functions in human neuroblastoma Inhibiting DUSP26 expression in the IMR-32 neuroblastoma cell line enhanced doxorubicin-induced p53 phosphorylation at Ser20 and Ser37, p21, Puma, Bax expression as well as apoptosis

PP1 (protein family: PPP1CC, PPP1CA, PPP1CB) down-regulates the activity of TP53 by dephosphorylation at Ser15 (PSVEPPLsQETFSDL).
  Evidence (PMID 16501611; Homo sapiens): Protein serine/threonine phosphatase-1 dephosphorylates p53 at Ser-15 and Ser-37 to modulate its transcriptional and apoptotic activities In addition, our results reveal that one of the molecular mechanisms by which PP-1 promotes cell survival is to dephosphorylate p53, and thus negatively regulate p53-dependent death pathway.

PPM1D (Protein phosphatase 1D) down-regulates TP53 by dephosphorylation at Ser15 (PSVEPPLsQETFSDL).
  Evidence (PMID 15870257; Homo sapiens): PPM1D also dephosphorylates p53 at phospho-Ser 15. PPM1D dephosphorylations are correlated with reduced cellular intra-S and G2/M checkpoint activity in response to DNA damage induced by ultraviolet and ionizing radiation. Thus, a primary function of PPM1D may be to reverse the p53 and Chk1-induced DNA damage and cell cycle checkpoint responses and return the cell to a homeostatic state following completion of DNA repair.

PPM1D (Protein phosphatase 1D) down-regulates the activity of TP53 by dephosphorylation at Ser15 (PSVEPPLsQETFSDL).
  Evidence (PMID 15870257; Homo sapiens): PPM1D binds Chk1 and dephosphorylates the ATR-targeted phospho-Ser 345, leading to decreased Chk1 kinase activity. PPM1D also dephosphorylates p53 at phospho-Ser 15. PPM1D dephosphorylations are correlated with reduced cellular intra-S and G2/M checkpoint activity in response to DNA damage induced by ultraviolet and ionizing radiation. Thus, a primary function of PPM1D may be to reverse the p53 and Chk1-induced DNA damage and cell cycle checkpoint responses and return the cell to a homeostatic state following completion of DNA repair.

PPM1D (Protein phosphatase 1D) destabilizes TP53 by dephosphorylation at Ser15 (PSVEPPLsQETFSDL).
  Evidence (PMID 18265945; Homo sapiens): Dephosphorylation of p53 at serine 15 by Wip1 also contributes to p53 degradation, as does dephosphorylation of Mdm2, which stabilizes Mdm2, an E3 ubiquitin ligase specific for p53 [ xref ].

PPP1CA (Serine/threonine-protein phosphatase PP1-alpha catalytic subunit) down-regulates the activity of TP53 by dephosphorylation at Ser37 (NVLSPLPsQAMDDLM), Ser15 (PSVEPPLsQETFSDL).
  Evidence (PMID 16501611; Homo sapiens): Protein serine/threonine phosphatase-1 dephosphorylates p53 at Ser-15 and Ser-37 to modulate its transcriptional and apoptotic activities In addition, our results reveal that one of the molecular mechanisms by which PP-1 promotes cell survival is to dephosphorylate p53, and thus negatively regulate p53-dependent death pathway.

PPP1CB (Serine/threonine-protein phosphatase PP1-beta catalytic subunit) down-regulates the activity of TP53 by dephosphorylation at Ser37 (NVLSPLPsQAMDDLM), Ser15 (PSVEPPLsQETFSDL).
  Evidence (PMID 16501611; Homo sapiens): Protein serine/threonine phosphatase-1 dephosphorylates p53 at Ser-15 and Ser-37 to modulate its transcriptional and apoptotic activities In addition, our results reveal that one of the molecular mechanisms by which PP-1 promotes cell survival is to dephosphorylate p53, and thus negatively regulate p53-dependent death pathway.

PPP1CC (Serine/threonine-protein phosphatase PP1-gamma catalytic subunit) down-regulates the activity of TP53 by dephosphorylation at Ser37 (NVLSPLPsQAMDDLM), Ser15 (PSVEPPLsQETFSDL).
  Evidence (PMID 16501611; Homo sapiens): Protein serine/threonine phosphatase-1 dephosphorylates p53 at Ser-15 and Ser-37 to modulate its transcriptional and apoptotic activities In addition, our results reveal that one of the molecular mechanisms by which PP-1 promotes cell survival is to dephosphorylate p53, and thus negatively regulate p53-dependent death pathway.

PPP2CA (Serine/threonine-protein phosphatase 2A catalytic subunit alpha isoform) down-regulates the activity of TP53 by dephosphorylation at Ser37 (NVLSPLPsQAMDDLM).
  Evidence (PMID 14712210; Homo sapiens): Phosphorylation of p53 at serine 37 is important for transcriptional activity and regulation in response to DNA damage  Furthermore, in vitro phosphatase assays show that PP2A dephosphorylates p53 at S37.

FBXO11 (F-box only protein 11) down-regulates TP53 by neddylation at Lys321 (SSPQPKKkPLDGEYF), Lys320 (SSSPQPKkKPLDGEY).
  Evidence (PMID 17098746; Homo sapiens): Fbxo11 promotes the neddylation of p53 and inhibits its transcriptional activity / we found that fbxo11 also neddylates p53 on two lysines, lys-320 and lys-321

AURKA (Aurora kinase A) down-regulates TP53 by phosphorylation at Ser215 (DRNTFRHsVVVPYEP).
  Evidence (PMID 15469940; Homo sapiens): Here we show that p53 is phosphorylated by the mitotic kinase aurora-a at serine 215. Unlike most identified phosphorylation sites of p53 that positively associate with p53 function (brooks, c. L., and gu, w. (2003) curr. Opin. Cell biol. 15, 164-171), the phosphorylation of p53 by aurora-a at ser-215 abrogates p53 dna binding and transactivation activity.

AURKB (Aurora kinase B) down-regulates TP53 by phosphorylation at Thr284 (CPGRDRRtEEENLRK), Ser269 (GNLLGRNsFEVRVCA), Ser183 (CPHHERCsDSDGLAP), Thr211 (EYLDDRNtFRHSVVV), Ser215 (DRNTFRHsVVVPYEP).
  Evidence (PMID 20959462; Homo sapiens): Importantly, the aurora b-mediated phosphorylation on ser(269) or thr(284) significantly compromises p53 transcriptional activity.
  Evidence (PMID 22611192; Homo sapiens): We show that aurora b phosphorylates p53 at s183, t211, and s215 to accelerate the degradation of p53 through the polyubiquitination-proteasome pathway, thus functionally suppressing the expression of p53 target genes involved in cell cycle inhibition and apoptosis (e.g., p21 and puma).

CDK16 (Cyclin-dependent kinase 16) down-regulates the activity of TP53 by phosphorylation at Ser315 (LPNNTSSsPQPKKKP).
  Evidence (PMID 29344296; Homo sapiens): In this study, we demonstrated that CDK16 phosphorylates p53 at Ser315 and promotes ubiquitination and subsequent degradation of p53. Together, these results suggest that CDK16 negatively regulates p53 stability at the post-translational level.

CSNK2A1 (Casein kinase II subunit alpha) down-regulates the activity of TP53 by phosphorylation at Thr155 (DSTPPPGtRVRAMAI).
  Evidence (PMID 12628923; in vitro): CK2 phosphoryl ates Thr155, which targets p53 to degradation by the Ub system.

GRK5 (G protein-coupled receptor kinase 5) down-regulates TP53 by phosphorylation at Thr55 (DDIEQWFtEDPGPDE).
  Evidence (PMID 20124405; Homo sapiens): Grk5, but not grk2 or grk6, phosphorylates p53 at thr-55, which promotes the degradation of p53, leading to inhibition of p53-dependent apoptotic response to genotoxic damage.

NEK2 (Serine/threonine-protein kinase Nek2) down-regulates TP53 by phosphorylation at Ser315 (LPNNTSSsPQPKKKP).
  Evidence (PMID 30266789; Homo sapiens): NEK2 Phosphorylates p53 at Ser315 and Reduces Its Stability. These results are consistent with NEK2 inhibiting p53 transcriptional activation functions.

SRC (Proto-oncogene tyrosine-protein kinase Src) destabilizes TP53 by phosphorylation at Tyr220 (RHSVVVPyEPPEVGS), Tyr126 (AKSVTCTySPALNKM).
  Evidence (PMID 25071020; Homo sapiens, HEK-293T cell): We recently found that ISGylation of the p53 tumor suppressor is an important novel mechanism to control its stability. Here we identified that Isg15-dependent regulation of p53 can be enhanced by different oncogenes. We further show that the Src-mediated phosphorylation of p53 on Tyr126 and Tyr220 has a positive effect on p53 ISGylation by enhancing Herc5 binding.

TAF1 (Transcription initiation factor TFIID subunit 1) down-regulates TP53 by phosphorylation at Thr55 (DDIEQWFtEDPGPDE).
  Evidence (PMID 15053879; Homo sapiens): Phosphorylation on thr-55 by taf1 mediates degradation of p53

EP300 (Histone acetyltransferase p300) destabilizes TP53 by polyubiquitination.
  Evidence (PMID 12690203; Homo sapiens): P53 is stabilized by the binding of p300 to the oncoprotein E1A, suggesting that p300 regulates p53 degradation. Purified p300 exhibited intrinsic ubiquitin ligase activity that was inhibited by E1A. In vitro, p300 with MDM2 catalyzed p53 polyubiquitination, whereas MDM2 catalyzed p53 monoubiquitination. E1A expression caused a decrease in polyubiquitinated but not monoubiquitinated p53 in cells. Thus, generation of the polyubiquitinated forms of p53 that are targeted for proteasome degradation requires the intrinsic ubiquitin ligase activities of MDM2 and p300.

MKRN1 (E3 ubiquitin-protein ligase makorin-1) destabilizes TP53 by polyubiquitination at Lys292 (EEENLRKkGEPHHEL), Lys291 (TEEENLRkKGEPHHE).
  Evidence (PMID 19536131; Homo sapiens, NCI-H1299 cell): Makorin Ring Finger Protein 1 (MKRN1) is a transcriptional co-regulator and an E3 ligase. Here, we show that MKRN1 simultaneously functions as a differentially negative regulator of p53 and p21. In normal conditions, MKRN1 could destabilize both p53 and p21 through ubiquitination and proteasome-dependent degradation. As a result, depletion of MKRN1 induced growth arrest through activation of p53 and p21. K291 and K292 of p53 are required for MKRN1-mediated degradation and ubiquitination of p53

UBE3A (Ubiquitin-protein ligase E3A) destabilizes TP53 by polyubiquitination.
  Evidence (PMID 9497376; Homo sapiens): E6AP and E6 together provide the E3-ubiquitin protein ligase activity in the transfer of ubiquitin to p53. In vitro studies have shown that E6AP can form a high energy thiolester bond with ubiquitin and, in the presence of E6, transfer ubiquitin to p53. In this study we have addressed the role of E6AP in vivo in the degradation of p53.

UBE4B (Ubiquitin conjugation factor E4 B) destabilizes TP53 by polyubiquitination.
  Evidence (PMID 21317885; Homo sapiens, NCI-H1299 cell): We show that ubiquitination factor E4B (UBE4B), an E3 and E4 ubiquitin ligase, physically interacts with p53 and Hdm2 (also known as Mdm2 in mice). UBE4B promotes p53 polyubiquitination and degradation and inhibits p53-dependent transactivation and apoptosis.

XPO1 (Exportin-1) down-regulates the activity of TP53 by relocalization.
  Evidence (PMID 17891139; Homo sapiens): We identify the major poly(ADP-ribosyl)ated sites of p53 by PARP-1 and find that PARP-1-mediated poly(ADP-ribosyl)ation blocks the interaction between p53 and the nuclear export receptor Crm1, resulting in nuclear accumulation of p53. These findings molecularly link PARP-1 and p53 in the DNA-damage response, providing the mechanism for how p53 accumulates in the nucleus in response to DNA damage. PARP-1 is super-activated by binding to damaged DNA, and poly(ADP-ribosyl)ates p53. Poly(ADP-ribosyl)ation probably induces a structural change that mask the NES, and thus Crm1 can no longer target p53 to the nuclear export machinery, resulting in accumulation of p53 in the nucleus.

CBFbeta-MYH11 (fusion protein) represses the expression of TP53 by transcriptional regulation (indirect).
  Evidence (PMID 9834241; Mus musculus): CBFbeta-SMMHC, Expressed in M4eo Acute Myeloid Leukemia, Reduces p53 Induction and Slows Apoptosis in Hematopoietic Cells Exposed to DNA-damaging Agents Reduced p53 induction may be caused in part by direct inhibition of p53 gene transcription, because p53 mRNA levels were reduced by CBFβ-SMMHC. Attenuated p53 induction and slowed apoptosis may contribute to leukemogenesis by CBFβ-SMMHC.

DRAM2 (DNA damage-regulated autophagy modulator protein 2) represses the expression of TP53 by transcriptional regulation (indirect).
  Evidence (PMID 30755245; Homo sapiens): DRAM2 plays an oncogenic role in NSCLC via regulating p53 expression. Knockdown of DRAM2 caused an increase of p53 and p21 expression, and overexpression of p53 caused a decrease of DRAM2 expression.

KLF4 (Krueppel-like factor 4) represses the expression of TP53 by transcriptional regulation.
  Evidence (PMID 17308127): Previous work has shown that the Kruppel-like factor 4 (KLF4) transcription factor represses p53 transcription by binding to the PE21 element.

U2AF1 (Splicing factor U2AF 35 kDa subunit) represses the expression of TP53 by transcriptional regulation (indirect).
  Evidence (PMID 31144421; Homo sapiens): Our results further showed that knockdown of U2AF1 significantly Western blot analysis revealed an increase in the protein levels of downstream targets of p53 following U2AF1 knockdown. The data further showed that depletion of U2AF1 altered alternatively spliced apoptosis-associated gene transcripts in CFU-E cells. Our findings elucidate the role of U2AF1 in human erythropoiesis and reveal the underlying mechanisms.

Cullin 1-RBX1-Skp1 (complex: RBX1, SKP1, CUL1) destabilizes TP53 by ubiquitination.
  Evidence (PMID 26868148; Homo sapiens, HCA-7 cell; methylated tp53): We demonstrate here that SCFFbxo22-KDM4A is a senescence-associated E3 ligase targeting methylated p53 for degradation. We find that Fbxo22 is highly expressed in senescent cells in a p53-dependent manner, and that SCFFbxo22 ubiquitylated p53 and formed a complex with a lysine demethylase, KDM4A.  SCFFbxo22 forms a ternary complex with p53 and KDM4A that targets methylated p53 for degradation.

FBXO22 (F-box only protein 22) destabilizes TP53 by ubiquitination.
  Evidence (PMID 26868148; Homo sapiens, HCA-7 cell; methylated tp53): We demonstrate here that SCFFbxo22-KDM4A is a senescence-associated E3 ligase targeting methylated p53 for degradation. We find that Fbxo22 is highly expressed in senescent cells in a p53-dependent manner, and that SCFFbxo22 ubiquitylated p53 and formed a complex with a lysine demethylase, KDM4A.  SCFFbxo22 forms a ternary complex with p53 and KDM4A that targets methylated p53 for degradation.

HUWE1 (E3 ubiquitin-protein ligase HUWE1) destabilizes TP53 by ubiquitination.
  Evidence (PMID 31905981; Homo sapiens): HUWE1 directly binds and ubiquitinates p53 to target it for proteasomal degradation, independently of MDM2 [ xref ].

MDM2 (E3 ubiquitin-protein ligase Mdm2) destabilizes TP53 by ubiquitination.
  Evidence (PMID 10935507; Homo sapiens): Many posttranslational modifications of p53, such as phosphorylation, dephosphorylation, acetylation and ribosylation, have been shown to occur following cellular stress. Some of these modifications may activate the p53 protein, interfere with MDM2 binding and/or dictate cellular localization of p53.
  Evidence (PMID 22337874; Homo sapiens): The E3 ubiquitin ligase, MDM2, uses a dual-site mechanism to ubiquitinate and degrade the tumor suppressor protein p53, involving interactions with the N-terminal hydrophobic pocket and the acidic domain of MDM2.
  Evidence (PMID 23150757; Homo sapiens): Dual Roles of MDM2 in the Regulation of p53: Ubiquitination Dependent and Ubiquitination Independent Mechanisms of MDM2 Repression of p53 Activity

MDM4 (Protein Mdm4) destabilizes TP53 by ubiquitination.
  Evidence (PMID 12393902; in vitro): Here we demonstrate that MdmX acts as a ubiquitin ligase in vitro, being capable of autoubiquitination, as well as mediating the ubiquitination of p53.

MNAT1 (CDK-activating kinase assembly factor MAT1) destabilizes TP53 by ubiquitination.
  Evidence (PMID 30477538; Homo sapiens): Collectively, these results indicate that MNAT1 increases p53 ubiquitination, thus promoting its proteasomal degradation. These suggest that MNAT1 decreases p53 expression by the proteasome.

MSL2 (E3 ubiquitin-protein ligase MSL2) down-regulates the activity of TP53 by ubiquitination.
  Evidence (PMID 19033443; Homo sapiens, NCI-H1299 cell): Here we describe MSL2, a novel E3 ligase for p53 that promotes ubiquitin-dependent cytoplasmic p53 localization. Unlike Mdm2 or most other p53 E3 ligases, MSL2-mediated p53 ubiquitination does not affect the stability of p53. Moreover, the MSL2-mediated effect on p53 is Mdm2-independent. Thus, our study identifies an important ubiquitin-ligase for modulating p53 subcellular localization. MSL2 ubiquitination of p53 is required for p53 cytoplasmic localization.

RNF38 (E3 ubiquitin-protein ligase RNF38) down-regulates the activity of TP53 by ubiquitination.
  Evidence (PMID 23973461; Homo sapiens, HEK-293 cell): Here we demonstrate that RNF38 is a functional ubiquitin protein ligase (E3). We show that RNF38 isoform 1 is localized to the nucleus by a bipartite nuclear localization sequence (NLS). We confirm that RNF38 is a binding partner of p53 and demonstrate that RNF38 can ubiquitinate p53 in vitro and in vivo. Finally, we show that overexpression of RNF38 in HEK293T cells results in relocalization of p53 to discrete foci associated with PML nuclear bodies.

RNF43 (E3 ubiquitin-protein ligase RNF43) destabilizes TP53 by ubiquitination.
  Evidence (PMID 25996295; Homo sapiens): Moreover, RNF43 polyubiquitinates p53 which further leads to its destabilization resulting in a decrease in induction of the p53 apoptotic pathway, a hitherto unknown process targeted by NP for p53 stabilization and accumulation.

TOPORS (E3 ubiquitin-protein ligase Topors) down-regulates TP53 by ubiquitination; regulator modified by phosphorylation:Ser718.
  Evidence (PMID 19473992; Homo sapiens): Plk1-mediated phosphorylation of topors regulates p53 stabilityherein, we have identified topoisomerase i-binding protein (topors), a p53-binding protein, as a plk1 target. We show that plk1 phosphorylates topors on ser(718) in vivo. Significantly, expression of a plk1-unphosphorylatable topors mutant (s718a) leads to a dramatic accumulation of p53 through inhibition of p53 degradation. Topors is an ubiquitin and small ubiquitin-like modifier ubiquitin-protein isopeptide ligase (sumo e3) ligase. Plk1-mediated phosphorylation of topors inhibits topors-mediated sumoylation of p53, whereas p53 ubiquitination is enhanced, leading to p53 degradation.

TRIM24 (Transcription intermediary factor 1-alpha) down-regulates TP53 by ubiquitination.
  Evidence (PMID 19844164; Homo sapiens): New ring-domain e3-ubiquitin ligase trim24 that targets p53 for degradation

TRIM39 (E3 ubiquitin-protein ligase TRIM39) destabilizes TP53 by ubiquitination.
  Evidence (PMID 23213260; Homo sapiens, NCI-H1299 cell): Furthermore, we show here that the Trim39 can directly bind and ubiquitylate p53 in vitro and in vivo, leading to p53 degradation.

TRIM71 (E3 ubiquitin-protein ligase TRIM71) down-regulates the quantity of TP53 by ubiquitination.
  Evidence (PMID 28430184; Homo sapiens): LIN41 promotes ubiquitination of p53 in response to RA. Loss of LIN41 elevates p53 steady-state levels and reduces p53 ubiquitination.

UBE3A (Ubiquitin-protein ligase E3A) down-regulates the quantity of TP53 by ubiquitination.
  Evidence (PMID 18193166; Homo sapiens): E6-AP also directly ubiquitylated p53 in an in vitro ubiquitylation assay. Our result suggests that E6-AP not only enhances the degradation of p53 but also regulates the neuronal cell growth.

CAK complex (complex: CDK7, CCNH, MNAT1) acts, with unknown effect, on TP53 by phosphorylation at Ser33 (LPENNVLsPLPSQAM).
  Evidence (PMID 9372954; Homo sapiens): We have mapped a major site of phosphorylation by cak to ser-33 of p53 and have demonstrated as well that p53 is phosphorylated at this site in vivo.

CDK7 (Cyclin-dependent kinase 7) acts, with unknown effect, on TP53 by phosphorylation at Ser33 (LPENNVLsPLPSQAM).
  Evidence (PMID 9372954; Homo sapiens): We have mapped a major site of phosphorylation by cak to ser-33 of p53 and have demonstrated as well that p53 is phosphorylated at this site in vivo.

CDK9 (Cyclin-dependent kinase 9) acts, with unknown effect, on TP53 by phosphorylation at Ser33 (LPENNVLsPLPSQAM).
  Evidence (PMID 16552184; Homo sapiens): Here, we report for the first time that cyclin dependent kinase 9, whose well-known substrate is rna polymerase ii, can also phosphorylate p53. Specifically, ser33 on the n-terminus and, ser315 and ser392 on the c-terminus of p53 were found to be phosphorylated. The precise biological role of this phosphorylation remains to be elucidated.

CSNK1A1 (Casein kinase I isoform alpha) acts, with unknown effect, on TP53 by phosphorylation at Ser20 (PLSQETFsDLWKLLP).
  Evidence (PMID 20041275; Homo sapiens): Our data support the concept that non-primed phosphorylation of p53 by ck1 is an isoform-specific reaction preferentially affecting s20

CyclinA2/CDK2 (complex: CCNA2, CDK2) acts, with unknown effect, on TP53 by phosphorylation at Ser392 (FKTEGPDsD).
  Evidence (PMID 10884347; in vitro): Our previous data has shown that cyclin A-cdk2 is the major enzyme responsible for modifying p53 at Ser315 in vivo after irradiation damage and in this report we dissect the mechanism of cyclinA-cdk2 binding to and phosphorylation of p53.

BRCC ubiquitin ligase complex (complex: BRCC3, BRCA2, RAD51, BABAM2, BRCA1-BARD1 complex) acts, with unknown effect, on TP53 by ubiquitination.
  Evidence (PMID 14636569; Homo sapiens, HEK-293 cell): However, since the same domain of p53 is also the target of ubiquitination by MDM2 protein, further in vivo experiments are required to demonstrate the biological relevance of p53 ubiquitination by BRCC. The Extreme C Terminus of p53 Is Ubiquitinated by BRCC